A KEGG organism pathway
Organism: Homo sapiens (human) (Eukaryotes > Animals > Mammals > Primates)

[Interactions and regulation]
  LAMA1/LAMA2 binds DAG1.
  DAG1 binds DAG1.
  SSPN binds the complex of SGCD + SGCZ/SGCG + SGCB + SGCA/SGCE.
  The complex of SGCD + SGCZ/SGCG + SGCB + SGCA/SGCE binds DAG1.
  DMD binds DAG1.
  CAV3 binds NOS1.
  NOS1 binds the complex of SNTA1/SNTB1/SNTB2 + DTNA + DMD.
  Calcium cation activates RYR2.
  CDH2 binds CDH2.
  CTNNB1 activates LEF1 group (LEF1, TCF7, TCF7L2, TCF7L1).
  JUP activates LEF1 group.
  DSC2 has lost its interaction with DSC2.
  DSG2 has lost its interaction with DSG2.
  DSC2 has lost its interaction with DSG2.
  GJA1 binds GJA1.
  DSG2 has lost its interaction with DSC2.

[Genes]
  CDH2 (1000): cadherin 2 [K06736]
  CACNG3 (10368): calcium voltage-gated channel auxiliary subunit gamma 3 [K04868]
  CACNG2 (10369): calcium voltage-gated channel auxiliary subunit gamma 2 [K04867]
  SGCZ (137868): sarcoglycan zeta [K27062]
  CTNNA1 (1495): catenin alpha 1 [K05691]
  CTNNA2 (1496): catenin alpha 2 [K05691]
  CTNNB1 (1499): catenin beta 1 [K02105]
  DAG1 (1605): dystroglycan 1 [K06265]
  DES (1674): desmin [K07610]
  DMD (1756): dystrophin [K10366]
  DSC2 (1824): desmocollin 2 [K07601]
  DSG2 (1829): desmoglein 2 [K07597]
  DSP (1832): desmoplakin [K10381]
  DTNA (1837): dystrobrevin alpha [K26998]
  EMD (2010): emerin [K12569]
  ITGA11 (22801): integrin subunit alpha 11 [K06587]
  GJA1 (2697): gap junction protein alpha 1 [K07372]
  CACNG5 (27091): calcium voltage-gated channel auxiliary subunit gamma 5 [K04870]
  CACNG4 (27092): calcium voltage-gated channel auxiliary subunit gamma 4 [K04869]
  LAMA1 (284217): laminin subunit alpha 1 [K05637]
  CTNNA3 (29119): catenin alpha 3 [K05691]
  ITGA6 (3655): integrin subunit alpha 6 [K06485]
  ITGA1 (3672): integrin subunit alpha 1 [K06480]
  ITGA2 (3673): integrin subunit alpha 2 [K06481]
  ITGA2B (3674): integrin subunit alpha 2b [K06476]
  ITGA3 (3675): integrin subunit alpha 3 [K06482]
  ITGA4 (3676): integrin subunit alpha 4 [K06483]
  ITGA5 (3678): integrin subunit alpha 5 [K06484]
  ITGA7 (3679): integrin subunit alpha 7 [K06583]
  ITGA9 (3680): integrin subunit alpha 9 [K06585]
  ITGAV (3685): integrin subunit alpha V [K06487]
  ITGB1 (3688): integrin subunit beta 1 [K05719]
  ITGB3 (3690): integrin subunit beta 3 [K06493]
  ITGB4 (3691): integrin subunit beta 4 [K06525]
  ITGB5 (3693): integrin subunit beta 5 [K06588]
  ITGB6 (3694): integrin subunit beta 6 [K06589]
  ITGB7 (3695): integrin subunit beta 7 [K06590]
  ITGB8 (3696): integrin subunit beta 8 [K06591]
  JUP (3728): junction plakoglobin [K10056]
  LAMA2 (3908): laminin subunit alpha 2 [K05637]
  LMNA (4000): lamin A/C [K12641]
  NOS1 (4842): nitric oxide synthase 1 [K13240; EC 1.14.13.39]
  ATP2A1 (487): ATPase sarcoplasmic/endoplasmic reticulum Ca2+ transporting 1 [K05853; EC 7.2.2.10]
  ATP2A2 (488): ATPase sarcoplasmic/endoplasmic reticulum Ca2+ transporting 2 [K05853; EC 7.2.2.10]
  ATP2A3 (489): ATPase sarcoplasmic/endoplasmic reticulum Ca2+ transporting 3 [K05853; EC 7.2.2.10]
  LEF1 (51176): lymphoid enhancer binding factor 1 [K04492]
  PKP2 (5318): plakophilin 2 [K12642]
  CACNA2D3 (55799): calcium voltage-gated channel auxiliary subunit alpha2delta 3 [K04860]
  CACNG8 (59283): calcium voltage-gated channel auxiliary subunit gamma 8 [K04873]
  CACNG7 (59284): calcium voltage-gated channel auxiliary subunit gamma 7 [K04872]
  CACNG6 (59285): calcium voltage-gated channel auxiliary subunit gamma 6 [K04871]
  ACTB (60): actin beta [K05692]
  RYR2 (6262): ryanodine receptor 2 [K04962]
  SGCA (6442): sarcoglycan alpha [K12565]
  SGCB (6443): sarcoglycan beta [K12566]
  SGCD (6444): sarcoglycan delta [K12563]
  SGCG (6445): sarcoglycan gamma [K12564]
  SLC8A2 (6543): solute carrier family 8 member A2 [K05849]
  SLC8A1 (6546): solute carrier family 8 member A1 [K05849]
  SLC8A3 (6547): solute carrier family 8 member A3 [K05849]
  SNTA1 (6640): syntrophin alpha 1 [K24063]
  SNTB1 (6641): syntrophin beta 1 [K24064]
  SNTB2 (6645): syntrophin beta 2 [K24064]
  TCF7 (6932): transcription factor 7 [K02620]
  TCF7L2 (6934): transcription factor 7 like 2 [K04491]
  ACTG1 (71): actin gamma 1 [K05692]
  CACNA1C (775): calcium voltage-gated channel subunit alpha1 C [K04850]
  CACNA1D (776): calcium voltage-gated channel subunit alpha1 D [K04851]
  CACNA1F (778): calcium voltage-gated channel subunit alpha1 F [K04853]
  CACNA1S (779): calcium voltage-gated channel subunit alpha1 S [K04857]
  CACNA2D1 (781): calcium voltage-gated channel auxiliary subunit alpha2delta 1 [K04858]
  CACNB1 (782): calcium voltage-gated channel auxiliary subunit beta 1 [K04862]
  CACNB2 (783): calcium voltage-gated channel auxiliary subunit beta 2 [K04863]
  CACNB3 (784): calcium voltage-gated channel auxiliary subunit beta 3 [K04864]
  CACNB4 (785): calcium voltage-gated channel auxiliary subunit beta 4 [K04865]
  CACNG1 (786): calcium voltage-gated channel auxiliary subunit gamma 1 [K04866]
  SSPN (8082): sarcospan [K22194]
  TCF7L1 (83439): transcription factor 7 like 1 [K04490]
  ITGA10 (8515): integrin subunit alpha 10 [K06586]
  ITGA8 (8516): integrin subunit alpha 8 [K06584]
  CAV3 (859): caveolin 3 [K12959]
  ACTN2 (88): actinin alpha 2 [K21073]
  ACTN3 (89): actinin alpha 3 [K21073]
  SGCE (8910): sarcoglycan epsilon [K27061]
  CACNA2D2 (9254): calcium voltage-gated channel auxiliary subunit alpha2delta 2 [K04859]
  CACNA2D4 (93589): calcium voltage-gated channel auxiliary subunit alpha2delta 4 [K04861]

[Compounds on the reference map, across all species]
Calcium cation; Sodium cation

Name of this pathway: Arrhythmogenic right ventricular cardiomyopathy - Homo sapiens (human)
KEGG pathway hsa05412
Class: Human Diseases > Cardiovascular disease

Arrhythmogenic right ventricular cardiomyopathy (ARVC) is an inherited heart muscle disease that may result in arrhythmia, heart failure, and sudden death. The hallmark pathological findings are progressive myocyte loss and fibrofatty replacement, with a predilection for the right ventricle. A number of genetic studies have identified mutations in various components of the cardiac desmosome that have important roles in the pathogenesis of ARVC. Disruption of desmosomal function by defective proteins might lead to death of myocytes under mechanical stress. The myocardial injury may be accompanied by inflammation. Since regeneration of cardiac myocytes is limited, repair by fibrofatty replacement occurs. Several studies have implicated that desmosome dysfunction results in the delocalization and nuclear translocation of plakoglobin. As a result, competition between plakoglobin and beta-catenin will lead to the inhibition of Wnt/beta-catenin signaling, resulting in a shift from a myocyte fate towards an adipocyte fate of cells. The ryanodine receptor plays a crucial part in electromechanical coupling by control of release of calcium from the sarcoplasmic reticulum into the cytosol. Therefore, defects in this receptor could result in an imbalance of calcium homeostasis that might trigger cell death.

[Diseases]
  Arrhythmogenic right ventricular cardiomyopathy (H00293)

[Related pathways]
  Cardiac muscle contraction; Wnt signaling pathway; ECM-receptor interaction; Gap junction

[References]
  Herren T et al. Arrhythmogenic right ventricular cardiomyopathy/dysplasia: a not so rare "disease of the desmosome" with multiple clinical presentations. Clin Res Cardiol 98:141-58 (2009) doi:10.1007/s00392-009-0751-4
  van Tintelen JP et al. Molecular genetics of arrhythmogenic right ventricular cardiomyopathy: emerging horizon? Curr Opin Cardiol 22:185-92 (2007) doi:10.1097/HCO.0b013e3280d942c4
  Fatkin D and Graham RM. Molecular mechanisms of inherited cardiomyopathies. Physiol Rev 82:945-80 (2002) doi:10.1152/physrev.00012.2002
  Franz WM et al. Cardiomyopathies: from genetics to the prospect of treatment. Lancet 358:1627-37 (2001) doi:10.1016/S0140-6736(01)06657-0
  MacRae CA et al. Arrhythmogenic right ventricular cardiomyopathy: moving toward mechanism. J Clin Invest 116:1825-8 (2006) doi:10.1172/JCI29174
  Awad MM et al. Mechanisms of disease: molecular genetics of arrhythmogenic right ventricular dysplasia/cardiomyopathy. Nat Clin Pract Cardiovasc Med 5:258-67 (2008) doi:10.1038/ncpcardio1182
  Sen-Chowdhry S et al. Genetics of right ventricular cardiomyopathy. J Cardiovasc Electrophysiol 16:927-35 (2005) doi:10.1111/j.1540-8167.2005.40842.x
  Ahmad F et al. The genetic basis for cardiac remodeling. Annu Rev Genomics Hum Genet 6:185-216 (2005) doi:10.1146/annurev.genom.6.080604.162132
